Glycolysis/Gluconeogeneis in Homo sapiens
Subsystem of Bordbar2011_TissueSpecific-Adipocyte_MetabolicNetwork (BioModels MODEL1111070000), a genome-scale metabolic model of Homo sapiens. It holds 1 reaction.

- H2O + Methylglyoxal + NADP+ → 2 H+ + NADPH + Pyruvate in the cytoplasm. Aldose reductase (EC 1.2.1.19, 1.2.1.23, 1.2.1.49), no gene assigned.